MNXR121722: RXN-4321.c

Reaction: 2 H(+) (MNXM1) + malonate (MNXM730881) + Trifolirhizin (MNXM733493) = (-)-Maackiain-3-O-glucosyl-6''-O-malonate (MNXM5350) + H2O (WATER)
Mass and charge balanced.

The same reaction in each source database:
- MetaCyc RXN-4321: (-)-maackiain-3-O-glucoside-6''-malonate + H2O => H+ + malonate + (-)-maackiain-3-O-glucoside
- ModelSEED rxn23930 (RXN-4321.c): H2O + (-)-maackiain-3-O-glucoside-6''-malonate = H+ + Malonate + Trifolirhizin
